Reaction: H2O + o-Nitrophenyl-alpha-D-galactoside <-> alpha-D-Galactose + o-Nitrophenol (SABIO-RK)
MetaNetX Reaction: MNXR130595

Aspergillus tamarii: alpha-galactosidase (EC 3.2.1.22). Source: Glycosidases induced in Aspergillus tamarii. Mycelial alpha-D-galactosidases (PMID 6331398).
  o-Nitrophenyl-alpha-D-galactoside + H2O => alpha-D-Galactose + o-Nitrophenol; tissue mycelium; rate law Michaelis-Menten; pH 4.2, 37 °C; Vmax 0.03788 mol s^-1 g^-1, concentration(o-Nitrophenyl-alpha-D-galactoside) 0 to 0.008 M, Km(o-Nitrophenyl-alpha-D-galactoside) 0.0023 M
  o-Nitrophenyl-alpha-D-galactoside + H2O => alpha-D-Galactose + o-Nitrophenol; tissue mycelium; rate law Michaelis-Menten; pH 4.2, 37 °C; concentration(o-Nitrophenyl-alpha-D-galactoside) 0 to 0.008 M, Vmax 0.0303 mol s^-1 g^-1, Km(o-Nitrophenyl-alpha-D-galactoside) 0.0038 M
Cucurbita pepo: alpha-galactosidase (EC 3.2.1.22). Source: Partial Purification and Properties of an Alkaline alpha-Galactosidase from Mature Leaves of Cucurbita pepo (PMID 16662884).
  H2O + o-Nitrophenyl-alpha-D-galactoside => alpha-D-Galactose + o-Nitrophenol; tissue leaf; rate law Michaelis-Menten; pH 7.5, 30 °C; Vmax 8.75e-05 mol s^-1 g^-1, Km(o-Nitrophenyl-alpha-D-galactoside) 0.001 M
Ganoderma lucidum: alpha-galactosidase (EC 3.2.1.22). Source: Purification and characterization of thermostable alpha-galactosidase from Ganoderma lucidum (PMID 12913291).
  o-Nitrophenyl-alpha-D-galactoside + H2O => alpha-D-Galactose + o-Nitrophenol; tissue fruit body; rate law Michaelis-Menten; pH 6, 40 °C; Km(o-Nitrophenyl-alpha-D-galactoside) 0.00067 M